PtxS regulon
Pseudomonas aeruginosa PAO1, RegPrecise 3

Biological process: 2-ketogluconate utilization
Effector: 2-keto-D-gluconate
Regulator family: LacI
Regulator locus tag: PA2259
Regulog: PtxS - Pseudomonadaceae
Regulator type: Transcription factor
Regulation mode: repressor
Size: 8 genes in 2 operons
Method: comparative genomics reconstruction; positions are relative to the first gene's start codon

Regulated operons:
Operon ptxS
  Site: TTCTGAAACCGGTTTCAACT at -87 (score 6.5)
  ptxS (PA2259): 2-ketogluconate utilization repressor PtxS, LacI family
Operon kguE-kguK-kguT-kguD-gadC-gadB-gadA
  Site: AAATGAAACCGGTTTCAGAG at -28 (score 6.5)
  kguE (PA2260): Epimerase KguE
  kguK (PA2261): 2-ketogluconate kinase (EC 2.7.1.13)
  kguT (PA2262): 2-ketogluconate transporter
  kguD (PA2263): 2-ketogluconate 6-phosphate reductase (EC 1.1.1.43)
  gadC (PA2264): Gluconate 2-dehydrogenase (EC 1.1.99.3), membrane-bound, gamma subunit
  gadB (PA2265): Gluconate 2-dehydrogenase (EC 1.1.99.3), membrane-bound, flavoprotein
  gadA (PA2266): Gluconate 2-dehydrogenase (EC 1.1.99.3), membrane-bound, cytochrome c
